Caption: Hypothetical model illustrating the transcriptional and metabolic crosstalk between monoterpenoid indole alkaloid (MIA) biosynthesis and root system architecture (RSA) regulation in Rauvolfia serpentina. This schematic represents a proposed regulatory pathway where environmental stimuli such as abiotic/biotic stress or ABA signaling activate the ABA-responsive transcription factor ABI3/VP1, which in turn transcriptionally upregulates WRKY25.WRKY25 functions as a central node regulating both secondary metabolism and developmental gene expression. On the left, the MIA biosynthetic pathway is initiated in leaf tissues with the decarboxylation of tryptophan by Tryptophan Decarboxylase (TDC), and the hydroxylation of geraniol by Geraniol 10-Hydroxylase (G10H), leading to the synthesis of loganin. Further steps involving Secologanin Synthase and Strictosidine Synthase (SLS) yield strictosidine, the universal precursor for downstream MIAs such as ajmaline and reserpine. On the right side, WRKY25 might also regulates genes involved in root development including LATERAL ROOT DENSITY (LRD), AUXIN RESPONSE FACTORS (ARF), and PIN-FORMED (PIN) auxin efflux transporters, which modulate root growth, lateral root formation, and architecture in response to stress signals. The metabolite strictosidine and its flux toward MIA biosynthesis may also indirectly influence RSA by modulating auxin signaling or defense-related feedback loops. Together, this model suggests a transcriptionally integrated framework linking MIA biosynthesis with RSA plasticity, enabling adaptive responses to environmental cues. Note: Dashed arrows indicate proposed or hypothesized regulatory influences that require experimental validation
Paper: Comparative transcriptome analysis reveals ABI3/VP1-WRKY25-STR1 regulatory module linking specialized metabolism with root system development and stress response in Rauvolfia serpentina. Swati Tyagi, et al. BMC Genomics. 2026;27(NA). PMC12918026, F5
Pathway figure: Hypothetical model illustrating the transcriptional and metabolic crosstalk between monoterpenoid indole alkaloid (MIA) biosynthesis and root system architecture (RSA) regulation in Rauvolfia serpentina
